jam2a (ZFIN:ZDB-GENE-031204-3)
Organism: Danio rerio
Type: Gene Ontology causal activity model

Annotated activities:
- jam2a acts causally upstream of or within hematopoietic or lymphoid organ development [mutant phenotype: PMID 25119047]
- jam2a acts causally upstream of or within myoblast fusion [genetic interaction: PMID 22180726]
- jam2a has protein binding [physical interaction: PMID 18296487]
- jam2a has protein heterodimerization activity; input f11r.1 [physical interaction: PMID 25119047]